Caption: KEGG pathway analysis of starch and sucrose metabolism in B. coli based on the DEGs of the set TS vs. NS. The red and green colors represent the up- and downregulations of genes involved in the pathways of starch and sucrose metabolism, respectively. The genes related to alpha amylase, maltogenic alpha-amylase, and 4-alpha-glucanotransferase were upregulated in expression in the hydrolyzation of starch in B. coli
Paper: Comparative Genomic and Transcriptomic Profiling Revealed the Molecular Basis of Starch Promoting the Growth and Proliferation of Balantioides coli. Lizhuo Zhao, et al. Animals (Basel). 2023 May;13(10). PMC10215085, F5
Pathway figure: KEGG pathway analysis of starch and sucrose metabolism in B
